Relations of Homo sapiens KCNK12 in HumanCyc, through Pathway Commons
These relations were computed from reaction records, so a cited paper may support only one of the underlying steps.

KCNK12 catalyses a step that follows the step catalysed by SLC24A1.
KCNK12 catalyses a step that precedes the step catalysed by SLC24A1.
KCNK12 controls transport of the chemical potassium(1+) [PMID 9023774, 9230439, 9452476, 9831708, 10025409, 10219239 and 51 more].